# HspR regulon

Organism: Corynebacterium glutamicum ATCC 13032
Source: RegPrecise 3
Regulator type: Transcription factor
Regulation mode: repressor
Size: 5 genes in 2 operons
Method: comparative genomics reconstruction; positions are relative to the first gene's start codon

Regulated operons:
Operon dnaK-grpE-dnaJ-hspR
  Sites: TTGAGTGGGACCTGTTGAA at -283 (score 4.8); TTGAGTCAGGCAGGCTCAA at -114 (score 5.8)
  dnaK (cg3100): Chaperone protein DnaK
  grpE (cg3099): Heat shock protein GrpE
  dnaJ (cg3098): Chaperone protein DnaJ
  hspR (cg3097): Heat shock response transcriptional regulator HspR, MerR family
Operon clpB
  Site: TTGAGTGGAACATACTCAA at -132 (score 6.6)
  clpB (cg3079): ATP-dependent chaperone ClpB

Biological process: Heat shock response
Effector: Heat shock
Regulator family: MerR
Regulator locus tag: cg3097
Regulog: HspR - Corynebacteriaceae
